Reaction: GDP + GTP <-> GDP + GTP (SABIO-RK)

Rattus norvegicus: nucleoside-diphosphate kinase (EC 2.7.4.6), Nme2 (P19804). Source: Recombinant rat nucleoside diphosphate kinase isoforms (alpha and beta): purification, properties and application to immunological detection of native isoforms in rat tissues (PMID 8142475).
  GTP + GDP => GTP + GDP; recombinant; pH 7.4, 37 °C; Vmax 0.01117 mol s^-1 g^-1, concentration(GDP) 0.0001 M, Km(GTP) 0.00015 M
Rattus norvegicus: nucleoside-diphosphate kinase (EC 2.7.4.6), Nme1 (Q05982). Source: Recombinant rat nucleoside diphosphate kinase isoforms (alpha and beta): purification, properties and application to immunological detection of native isoforms in rat tissues (PMID 8142475).
  GTP + GDP => GTP + GDP; recombinant; pH 7.4, 37 °C; concentration(GDP) 0.0001 M, Km(GTP) 0.00064 M, Vmax 0.007833 mol s^-1 g^-1